Protein: Rbm38 (RNA binding motif protein 38)
Species: Mus musculus
Database: PhosphoSitePlus regulatory sites
Protein type: RNA-binding
UniProt: Q62176

Modified sites with a known effect (1):
- S193 phosphorylation: DQYPYAAsPAAATSF | process: cell cycle regulation; carcinogenesis, induced; translation, induced | note: regulates cellular senescence in a p53-dependent manner; induces p63 mRNA stability | PMID 30567739; 33664057
